Evolocumab mechanism to reduce LDL cholesterol
Homo sapiens pathway, WikiPathways WP3408
Classified as: hepatocyte; altered cholesterol biosynthetic pathway; drug pathway; altered cholesterol transport pathway

Evolocumab (Repatha) is an injectable monoclonal antibody that reduces LDL cholesterol levels. A limited quantity of LDL cholesterol is extracted from circulative blood when PCSK9-bound LDLR is degraded upon internalization in liver cells. Evolocumab competitively binds PCSK9 away from LDLR complexes, which allows LDLR to be recycled, returning to the surface and clearing additional molecules of LDL cholesterol.

How the pathway is wired (the order is not curated; it follows the arrows of the diagram):
1. Evolocumab inhibits PCSK9
2. LDL-C binds LDLR
3. LDLR is converted to LDLR:LDL-C complex
4. LDLR:LDL-C complex is converted to LDL-C
5. LDLR:LDL-C complex is converted to LDLR
6. LDL-C is converted to degradation
7. LDLR is converted to LDLR
8. PCSK9:LDLR complex is converted to LDLR + PCSK9
9. PCSK9:LDLR complex is converted to PCSK9:LDLR:LDL-C complex
10. PCSK9:LDLR:LDL-C complex is converted to degradation

Members (2): LDLR, PCSK9

Compounds: LDL-C (CHEBI:47774), Evolocumab (Wikidata Q15623825)

Diagram labels: LDLR is recycled to cell surface to bind and extract more LDL-C; LDL-C degraded along with LDLR and PCSK9; LDL-C degraded
References:
- Dorey, Emma (2015) PCSK9 inhibitors: the next cholesterol-lowering blockbusters? The Pharmaceutical Journal. DOI 10.1211/PJ.2015.20068181